SFRP1: pathway-derived functional interactions
Reactome functional interaction network. Organism: Homo sapiens.

SFRP1 inhibits (-) [inhibition] FZD1, FZD2, WNT1, WNT8A, WNT8B.
SFRP1 is acted on by [expression control] CEBPB, EP300, FOS, FOSL2, HDAC2, JUN, JUND, MAX, MYC, RXRA, SP1.
SFRP1 is functionally linked, without direction, to [same complex, same reaction, shared input] WNT3A.
SFRP1 is functionally linked, without direction, to [same reaction] DKK1, KREMEN2, LRP6, SOST, WIF1, WNT4, WNT5A, WNT9A.